Compound: Benzo[a]pyrene-7,8-dihydrodiol
KEGG compound C14852

Properties:
  Formula: C20H14O2
  Exact mass: 286.0994
  Mol weight: 286.32

Reactions:
  Benzo[a]pyrene-7,8-oxide + H2O <=> Benzo[a]pyrene-7,8-dihydrodiol (R07082, EC 3.3.2.9)
  Benzo[a]pyrene-7,8-dihydrodiol + Glutathione <=> 7,8-Dihydro-7-hydroxy-8-S-glutathionyl-benzo[a]pyrene + H2O (R07084, EC 2.5.1.18)
  Benzo[a]pyrene-7,8-dihydrodiol + NADPH + Oxygen + H+ <=> Benzo[a]pyrene-7,8-dihydrodiol-9,10-oxide + NADP+ + H2O (R07085, EC 1.14.14.1, 1.14.14.-)

Pathways:
  Metabolism of xenobiotics by cytochrome P450 (map00980)
  Chemical carcinogenesis - DNA adducts (map05204)
  Chemical carcinogenesis - reactive oxygen species (map05208)

Cross-references:
  CAS: 13345-25-0
  PubChem: 17395850
  ChEBI: 34562
  J-GLOBAL: J36.050C
